1,2-didecanoyl-sn-glycerol + ATP = 1,2-didecanoyl-sn-glycero-3-phosphate + ADP + H(+)
Rhea reaction RHEA:43428

Left side:
- 1,2-didecanoyl-sn-glycerol [(S)-1,2-didecanoylglycerol]: CHEBI:18155; formula C23H44O5, charge 0; SMILES CCCCCCCCCC(=O)OC[C@H](CO)OC(=O)CCCCCCCCC
- ATP [ATP(4−)]: CHEBI:30616; formula C10H12N5O13P3, charge -4; SMILES Nc1ncnc2c1ncn2[C@@H]1O[C@H](COP(=O)([O-])OP(=O)([O-])OP(=O)([O-])[O-])[C@@H](O)[C@H]1O
Right side:
- 1,2-didecanoyl-sn-glycero-3-phosphate [1,2-dicapryl-sn-glycero-3-phosphate(2−)]: CHEBI:78227; formula C23H43O8P, charge -2; SMILES CCCCCCCCCC(=O)OC[C@H](COP(=O)([O-])[O-])OC(=O)CCCCCCCCC
- ADP [ADP(3−)]: CHEBI:456216; formula C10H12N5O10P2, charge -3; SMILES Nc1ncnc2c1ncn2[C@@H]1O[C@H](COP(=O)([O-])OP(=O)([O-])[O-])[C@@H](O)[C@H]1O
- H(+) [hydron]: CHEBI:15378; formula H, charge 1; SMILES [H+]
Reaction SMILES (left to right): CCCCCCCCCC(=O)OC[C@H](CO)OC(=O)CCCCCCCCC.NC1=NC=NC2=C1N=CN2[C@@H]1O[C@H](COP(=O)([O-])OP(=O)([O-])OP(=O)([O-])[O-])[C@@H](O)[C@H]1O>>CCCCCCCCCC(=O)OC[C@H](COP(=O)([O-])[O-])OC(=O)CCCCCCCCC.NC1=NC=NC2=C1N=CN2[C@@H]1O[C@H](COP(=O)([O-])OP(=O)([O-])[O-])[C@@H](O)[C@H]1O.[H+]
Status: approved, chemically balanced.
Gene Ontology function: GO:0004143 ATP-dependent diacylglycerol kinase activity
Specific form of: a 1,2-diacyl-sn-glycerol + ATP = a 1,2-diacyl-sn-glycero-3-phosphate + ADP + H(+) (RHEA:10272)

Enzymes curated in Swiss-Prot (14 proteins, 5 organisms):
- Homo sapiens (Human): DGKA, Diacylglycerol kinase alpha (P23743; physiological direction left-to-right; by similarity); DGKG, Diacylglycerol kinase gamma (P49619; physiological direction left-to-right; experimental; PMID:8034597); DGKZ, Diacylglycerol kinase zeta (Q13574; physiological direction left-to-right; experimental; PMID:8626588); DGKB, Diacylglycerol kinase beta (Q9Y6T7; physiological direction left-to-right; by similarity)
- Rattus norvegicus (Rat): Dgkz, Diacylglycerol kinase zeta (O08560; physiological direction left-to-right; by similarity); Dgkg, Diacylglycerol kinase gamma (P49620; physiological direction left-to-right; experimental; PMID:7809169); Dgkb, Diacylglycerol kinase beta (P49621; physiological direction left-to-right; experimental; PMID:7689223); Dgka, Diacylglycerol kinase alpha (P51556; physiological direction left-to-right; by similarity)
- Sus scrofa (Pig): DGKA, Diacylglycerol kinase alpha (P20192; physiological direction left-to-right; experimental; PMID:8034597)
- Bos taurus (Bovine): DGKA, Diacylglycerol kinase alpha (A0JN54; physiological direction left-to-right; by similarity)
- Mus musculus (Mouse): Dgka, Diacylglycerol kinase alpha (O88673; physiological direction left-to-right; by similarity); Dgkb, Diacylglycerol kinase beta (Q6NS52; physiological direction left-to-right; by similarity); Dgkz, Diacylglycerol kinase zeta (Q80UP3; physiological direction left-to-right; by similarity); Dgkg, Diacylglycerol kinase gamma (Q91WG7; physiological direction left-to-right; by similarity)

Literature: PMID:8034597, PMID:8626588
